Organism: Homo sapiens
Source: UniProt keyword, keyword

Members (9):
AMH, TSPY1, TSPY10, TSPY2, TSPY3, TSPY4, TSPY8, TSPY9, ZFPM2

Category: Gonadal differentiation